# Darigabat (USAN)
KEGG drug D12146

## Properties
- Formula: C22H21FN4O3S
- Exact mass: 440.1318
- Mol weight: 440.49

## Efficacy
- Antiepileptic, GABA-A receptor allosteric modulator

## Pathways of the targets
- Neuroactive ligand-receptor interaction (hsa04080)
- GABAergic synapse (hsa04727)

## Classification
- Target-based classification of drugs > Ion channels > Ligand-gated ion channels > GABA (ionotropic) > GABR

## Comment
- Treatment of epilepsy

## Cross-references
- CAS: 1614245-70-3
- PubChem: 497620559
